MNXR121736: RXN-4661.c

Reaction: FADH2 + adenine + 2 H(+) + (2E)-4-hydroxy-3-methylbut-2-enal = FAD + trans-zeatin + H2O
Mass and charge balanced.
EC numbers: 1.5.99; 1.5.99.12 (cytokinin dehydrogenase)

The same reaction in each source database:
- MetaCyc RXN-4661: trans-zeatin + H2O + FAD + H+ => adenine + (2E)-4-hydroxy-3-methylbut-2-enal + FADH2
- ModelSEED rxn23967 (RXN-4661.c): H2O + FAD + Zeatin = Adenine + FADH2 + 3-methyl-4-trans-hydroxy-2-butenal
- ModelSEED rxn23968 (RXN-4661.r): H2O + FAD + Zeatin = Adenine + FADH2 + 3-methyl-4-trans-hydroxy-2-butenal
- ModelSEED rxn23969 (RXN-4661.v): H2O + FAD + Zeatin = Adenine + FADH2 + 3-methyl-4-trans-hydroxy-2-butenal
- ModelSEED rxn30846 (RXN-4661; reac_779): H2O + FAD + Zeatin = Adenine + FADH2 + 3-methyl-4-trans-hydroxy-2-butenal
